Citric Acid Cycle in Shigella dysenteriae Sd197
Subsystem of iSDY_1059, a genome-scale metabolic model of Shigella dysenteriae Sd197. It holds 13 reactions and 16 genes.

- 2-Demethylmenaquinol 8 + Fumarate → 2-Demethylmenaquinone 8 + Succinate in the cytosol. Fumarate reductase (EC 1.3.99.1), encoded by frdD and frdC and frdB and frdA.
- ATP + Coenzyme A + Succinate ⇌ ADP + Phosphate + Succinyl-CoA in the cytosol. Succinyl-CoA synthetase (ADP-forming) (EC 6.2.1.5), encoded by sucC and sucD.
- Fumarate + H2O ⇌ L-Malate in the cytosol. Fumarase (EC 4.2.1.2), encoded by fumA or fumC.
- L-Malate + Nicotinamide adenine dinucleotide ⇌ H+ + Nicotinamide adenine dinucleotide - reduced + Oxaloacetate in the cytosol. Malate dehydrogenase (EC 1.1.1.37, 1.1.1.299), encoded by mdh.
- Acetyl-CoA + H2O + Oxaloacetate → Citrate + Coenzyme A + H+ in the cytosol. Citrate synthase (EC 2.3.3.16, 2.3.3.1, 2.3.3.3), encoded by gltA.
- Citrate ⇌ Cis-Aconitate + H2O in the cytosol. Aconitase (half-reaction A, Citrate hydro-lyase) (EC 4.2.1.3), encoded by acnB.
- Cis-Aconitate + H2O ⇌ Isocitrate in the cytosol. Aconitase (half-reaction B, Isocitrate hydro-lyase) (EC 4.2.1.3), encoded by acnB.
- Isocitrate + Nicotinamide adenine dinucleotide phosphate ⇌ 2-Oxoglutarate + CO2 + Nicotinamide adenine dinucleotide phosphate - reduced in the cytosol. Isocitrate dehydrogenase (NADP) (EC 1.1.1.42), encoded by icdA.
- 2-Oxoglutarate + Coenzyme A + Nicotinamide adenine dinucleotide → CO2 + Nicotinamide adenine dinucleotide - reduced + Succinyl-CoA in the cytosol. 2-Oxogluterate dehydrogenase (EC 1.2.1.52, 2.3.1.61, 1.8.1.4, 1.2.4.2), encoded by lpdA and sucA and sucB.
- L-Malate + O2 ⇌ Hydrogen peroxide + Oxaloacetate in the cytosol. Malate oxidase (EC 1.1.5.4), no gene assigned.
- L-Malate + Ubiquinone-8 → Oxaloacetate + Ubiquinol-8 in the cytosol. Malate dehydrogenase (ubiquinone 8 as acceptor), encoded by yojH.
- L-Malate + Menaquinone 8 → Menaquinol 8 + Oxaloacetate in the cytosol. Malate dehydrogenase (menaquinone 8 as acceptor), encoded by yojH.
- Fumarate + Menaquinol 8 → Menaquinone 8 + Succinate in the cytosol. Fumarate reductase, encoded by frdD and frdC and frdB and frdA.

Genes: acnB, lpdA, sucA, sucB, gltA, frdD, frdC, frdB, frdA, fumA, fumC, mdh, yojH, icdA, sucC, sucD